Pathway figure: Personalized comprehensive molecular profiling of high risk osteosarcoma: Implications and limitations for precision medicine
Paper: Personalized comprehensive molecular profiling of high risk osteosarcoma: Implications and limitations for precision medicine. Vivek Subbiah, et al. Oncotarget. 2015 Dec 1;6(38):40642-40654. PMC4747358, F3
Candidate Homo sapiens genes, from OCR of the figure and alias matching: AVPR1B, MTNR1A, UNK, SPRR3, MYC, CTNNB1, GALR3, PROP1, RXFP2, GPR137B

Caption: The patient's molecular profiling results were subjected to Ingenuity®Pathway Analysis to identify therapeutic targets. ORANGE: only in disease. PINK: measured analytes (lighter color is lower score). YELLOW: Drugs. DARK BLUE lines: drug interactions.
